Organism: Mus musculus
Source: miRTarBase
Content: experimentally tested microRNA to target interactions; genes are those of the organism named

Weak evidence from HITS-CLIP聽, PMID 24038734 (1):
- Ets1 (Ets proto-oncogene 1, transcription factor)

microRNA: hsa-miR-4772-3p
